Curated chemical-gene interactions, Comparative Toxicogenomics Database
Organism: Sus scrofa

Effects on cell and tissue processes:
- [deoxynivalenol affects regulation of metabolic process] which results in decreased abundance of the compound, in Serum (PMID 35307453)

Compound: acetylleucine (MeSH C088117)
